Neocortex
Organism: Homo sapiens
Source: UniProt tissue, tissue

Members (9):
- AZIN2, CHRDL1, DNAJB2, DNAJC30, HTT, PMCH, PREPL, SLC38A2, TOR1A